malonyl-CoA biosynthesis via biotin-carboxyl carrier protein

Organism: Homo sapiens
Source: HumanCyc (gene list; steps from MetaCyc)

Reaction steps:
1. a [biotin carboxyl-carrier protein]-L-lysine + biotin + ATP => diphosphate + AMP + a [biotin carboxyl-carrier protein]-N6-biotinyl-L-lysine + H+ (EC 6.3.4.15; BIOTINLIG-RXN)
2. 2 [biotin carboxyl-carrier protein]-N6-biotinyl-L-lysine => a [biotin carboxyl-carrier-protein dimer]-N6-biotinyl-L-lysine (RXN-7101; spontaneous)
3. a [biotin carboxyl-carrier-protein dimer]-N6-biotinyl-L-lysine + hydrogen carbonate + ATP => phosphate + a [carboxyl-carrier protein dimer]-N6-carboxybiotinyl-L-lysine + ADP + H+ (EC 6.3.4.14; BIOTIN-CARBOXYL-RXN)
   enzyme: biotin carboxylase, encoded by ACC1; located in cytoskeleton, cytosol, mitochondrion, cytoplasm, nucleolus
   enzyme: biotin carboxylase, encoded by ACC2; located in membrane, mitochondrion, nucleus, cytoplasm
   follows step 4
4. acetyl-CoA + a [carboxyl-carrier protein dimer]-N6-carboxybiotinyl-L-lysine => malonyl-CoA + a [biotin carboxyl-carrier-protein dimer]-N6-biotinyl-L-lysine (EC 2.1.3.15; RXN0-5055)
   enzyme: biotin carboxylase, encoded by ACC2; located in membrane, mitochondrion, nucleus, cytoplasm
   enzyme: acetyl-CoA carboxylase, encoded by ACC1; located in cytoskeleton, cytosol, mitochondrion, cytoplasm, nucleolus

Genes (5): ACC1, ACC2, ACACA, ACACB, HLCS

Identifier: PWY0-1264
Synonyms: BCCP assembly
Pathway class: Fatty Acid and Lipid Biosynthesis
Linked pathways: acetyl-CoA -> pyruvate decarboxylation to acetyl CoA I; malonyl-CoA -> fatty acid biosynthesis initiation (type II)
Expected taxonomic range: Archaea; Eukaryota; Bacteria
References: PMID 15749055, 8772169, 7909542, 2896195, 8366018, 8102604

Summary (from the reference record of this pathway):
General Background

Biotin-dependent carboxylases constitute a group of enzymes with many common features in structure and mechanism [Wood77]. These enzymes have been identified in prokaryotic and eukaryotic organisms. Some members of this family include acetyl-CoA carboxylase, propionyl-CoA carboxylase, pyruvate decarboxylase and the Propionibacterium freudenreichii transcarboxylase [PMID 8366018]. These enzymes are involved in various metabolic reactions such as lipogenesis, gluconeogenesis, and amino acid metabolism. Another group of bioin-dependent enzymes are the decarboxylases mediating sodium transport [PMID 2896195] (for an example, see biotin-dependent malonate decarboxylase from Malonomonas rubra).

The different biotin-dependent enzymes have different architectures in different organisms. For example, eukaryotic acetyl-CoA carboxylases contain three functional modules in one large polypeptide (biotin carboxylase/biotin-carboxyl-carrier protein/carboxyltransferase), eukaryotic propionyl-CoA-carboxylases and bifunctional acetyl/propionyl-CoA carboxylases of Mycobacteria are composed of a coupled biotin carboxylase/biotin-carboxyl-carrier protein polypeptide and separate carboxyltransferase proteins, while all the subunits of Escherichia coli acetyl-CoA carboxylase exist as single proteins [PMID 8102604, 7909542, 8772169].

About This Pathway

The enzyme acetyl-CoA carboxylase is one of the key enzymes in the biosynthesis of fatty acids (see superpathway of fatty acid biosynthesis initiation (E. coli)). The Escherichia coli K-12 enzyme complex is composed of two catalytic units and one carrier protein, encoded by four different genes. The catalytic units are biotin carboxylase (BC), a homodimer encoded by the accC gene, and acetyl-CoA carboxylase (ACCT), an α2β2 tetramer, encoded by the accA and accD genes. The carrier protein is the biotin carboxyl carrier protein (BCCP), a homodimer encoded by the accB gene.

The BCCP monomer is biotinylated by the enzyme biotin-[acetyl-CoA-carboxylase] ligase. Following dimerization of the biotinylated monomers, biotin carboxylase (BC) catalyzes the addition of CO2 to the carrier protein dimer, forming a carboxylated-biotinylated [BCCP dimer] (carboxy-BCCP). a carboxylated-biotinylated [BCCP dimer] in turn is the substrate for ACCT, which transfers the carboxy group to acetyl-CoA, resulting in the formation of malonyl-CoA and the regeneration of biotin carboxyl carrier protein (dimer). Both biotinylation and carboxylation of the carrier protein require ATP, while the last step, transfer of the carboxy group to acetyl-CoA, does not [PMID 15749055].

The pathway has been summarized by the EC reaction 6.4.1.2, as follows:

ATP + acetyl-CoA + hydrogen carbonate → malonyl-CoA + ADP + phosphate + H+
